Relations of Homo sapiens KCNC1 in HumanCyc, through Pathway Commons
The pairs below are inferred automatically from reactions and complexes. Any citations are for those, not for the pair itself.

KCNC1 catalyses a step that follows the step catalysed by SLC24A1.
KCNC1 catalyses a step that precedes the step catalysed by SLC24A1.
KCNC1 controls transport of the chemical potassium(1+) [PMID 9023774, 9230439, 9452476, 9831708, 10025409, 10219239 and 51 more].